Pathway figure: Identification, Biological Activities and Biosynthetic Pathway of Dendrobium Alkaloids
Paper: Identification, Biological Activities and Biosynthetic Pathway of Dendrobium Alkaloids. Zongmin Mou, et al. Front Pharmacol. 2021;12:605994. PMC8096351, F3
Possible Mus musculus genes, matched automatically to the figure's text: oh, rs, Hc, rh

Caption: Structures of terpenoid alkaloids reported in Dendrobium.
